Organism: Lactarius deterrimus (False saffron milkcap)

Sub-pathway: pyruvate from D-glyceraldehyde 3-phosphate
Step 1 of 5: Glyceraldehyde-3-phosphate dehydrogenase, gene GPD, UniProt P55070, EC 1.2.1.12
  D-glyceraldehyde 3-phosphate + phosphate + NAD(+) = (2R)-3-phospho-glyceroyl phosphate + NADH + H(+) [RHEA:10300]
  Location: Cytoplasm

Pathway: glycolysis (carbohydrate degradation) in Lactarius deterrimus (False saffron milkcap).
